MNXR176243: RXN-11995.c

Reaction: NDP-L-digitoxose (MNXM588051) + Jadomycin A (MNXM739953) = Nucleoside-Diphosphates (MNXM588202) + Jadomycin B (MNXM738469)
Mass and charge balanced.
Compounds:
- NDP-L-digitoxose (MNXM588051; seedM:cpd27651), C11H18O12P2*2, charge -2, SMILES [*][C@@H]1[C@H](O)[C@@H](COP(=O)([O-])OP(=O)([O-])O[C@@H]2C[C@@H](O)[C@@H](O)[C@H](C)O2)O[C@H]1[*]
- Jadomycin A (MNXM739953; keggC:C18680), C24H21NO6, charge 0, SMILES CC[C@H](C)[C@H]1C(=O)O[C@H]2C3=C(C(O)=CC(C)=C3)C3=C(C(=O)C4=C(O)C=CC=C4C3=O)N12
- Nucleoside-Diphosphates (MNXM588202; seedM:cpd27685), C5H8O9P2*2, charge -2, SMILES [*][C@@H]1[C@H](O)[C@@H](COP(=O)([O-])OP(=O)([O-])O)O[C@H]1[*]
- Jadomycin B (MNXM738469; keggC:C12395), C30H31NO9, charge 0, SMILES CC[C@H](C)[C@H]1C(=O)O[C@H]2C3=C(C(O)=CC(C)=C3)C3=C(C(=O)C4=C(O[C@H]5C[C@@H](O)[C@@H](O)[C@H](C)O5)C=CC=C4C3=O)N12

The same reaction in each source database:
- ModelSEED rxn22300 (RXN-11995.c): Jadomycin A + NDP-L-digitoxose = Jadomycin B + Nucleoside-Diphosphates
